Pathway figure: KEGG pathview maps for TLR signaling pathway (A) and CLR signaling pathway (B)
Paper: Caspofungin enhances antifungal immunity in human blood through transcriptional reprogramming. Aia Shehata, et al. Microlife. 2026;7(NA). PMC12906344, F5
Text mining of the figure suggests these Homo sapiens genes: TLR2, TLR6, TOLLIP, FADD, TIRAP, LBP, MYD88, CD14, TAB2, TLR4, TRAF6, CD40, PDC, CTSK, TYK2, LSP1, TRAF3, IRF3, STAT2, IRF9, RELB, NLRP3, POLL, SYK, CYLD, BCL3, FER, CCL22

Caption: KEGG pathview maps for TLR signaling pathway (A) and CLR signaling pathway (B). Gene expression changes in whole blood during ECHS/FKSwt infection are displayed as log2(fold-change) for CAS⁺ versus CAS⁻ conditions
